Curated chemical-gene interactions, Comparative Toxicogenomics Database
Organism: Bos taurus

The compound results in decreased expression of protein:
- GJA1 (PMID 11869875)

Compound: tris(4-chlorophenyl)methanol (MeSH C104274)
